Ortholog: Adenoviridae hexon protein
KEGG ortholog K21076
Symbol: L3

Pathways
Virion - Adenovirus (map03267)

Functional classification
KEGG Orthology (KO) > Brite Hierarchies > Viral protein families > Viral proteins
Viral proteins > dsDNA viruses > Human adenovirus

References
Akusjarvi G et al. The gene for the adenovirus 2 hexon polypeptide. J Biol Chem 259:13976-9 (1984) PMID:6501284
Liu H et al. Atomic structure of human adenovirus by cryo-EM reveals interactions among protein networks. Science 329:1038-43 (2010) doi:10.1126/science.1187433
